Ammonium Chloride
Bos taurus, Comparative Toxicogenomics Database, MeSH D000643

Ammonium Chloride results in decreased uptake of protein:
- ALB (PMID 10581208)
